# UDP-D-galactose + GT2 <=> UDP + GT1c
KEGG reaction R05953

## Equation
UDP-D-galactose + GT2 <=> UDP + GT1c

## Pathways
Glycosphingolipid biosynthesis - ganglio series (map00604)
Metabolic pathways (map01100)

## Enzymes
ganglioside galactosyltransferase (EC 2.4.1.62)

## Orthologs
ganglioside galactosyltransferase (B3GALT4, K00715): human B3GALT4

## Cross-references
RHEA: 47587
